Organism: Saccharomyces cerevisiae S288C
EC: 1.6.99.1
General function: Involved in catalytic activity
Specific function: Oxidizes beta-NADH, beta-NADPH, and alpha-NADPH

Metabolites:
NADPH; NADP; acrolein; hydron; Propanal

Gene Ontology:
Function: oxidoreductase activity; catalytic activity; binding; nucleotide binding; FMN binding
Process: metabolic process

References:
PMID 8454584, PMID 8091229, PMID 14562106, PMID 17287358, PMID 17563356, PMID 18407956

Protein: NADPH dehydrogenase 2 (OYE2, YHR179W, UniProt Q03558); also called Old yellow enzyme 2